DUSP6: innate immunity interactions
Curated in InnateDB. Organism: Homo sapiens.

E2F1 interacts with DUSP6 (physical association; DUSP6 dna). chromatin immunoprecipitation assay, epithelial cell, cervical cancer cell line, PMID 24912499
Phosphorylation of Mapk1 by DUSP6 (dephosphorylation reaction; DUSP6 as enzyme, Mapk1 as enzyme target). phosphatase assay, PMID 8670865
Phosphorylation of DUSP6 by SRPK1 (phosphorylation reaction; SRPK1 as enzyme, DUSP6 as enzyme target). protein kinase assay, PMID 23602568